# hsa-miR-5692a

Organism: Homo sapiens
Source: miRTarBase
Content: experimentally tested microRNA to target interactions; genes are those of the organism named

Weak evidence from HITS-CLIP, PMID 19536157 (9):
ART4, CSRNP3, CYYR1, GEM, LIPC, LRP1B, PCTP, PROSER2, WIPF2

Weak evidence from HITS-CLIP, PMID 21572407 (1):
- GSR (glutathione-disulfide reductase)

Weak evidence from HITS-CLIP, PMID 22927820 (1):
- MMS22L (MMS22 like, DNA repair protein)

Weak evidence from HITS-CLIP, PMID 23313552 (7):
- BAMBI (BMP and activin membrane bound inhibitor)
- C5AR2 (complement C5a receptor 2)
- EDEM3 (ER degradation enhancing alpha-mannosidase like protein 3)
- LONRF3 (LON peptidase N-terminal domain and ring finger 3)
- PDE3A (phosphodiesterase 3A)
- SLC43A3 (solute carrier family 43 member 3)
- STK38 (serine/threonine kinase 38)

Weak evidence from HITS-CLIP, PMID 23824327 (19):
- ABCB7 (ATP binding cassette subfamily B member 7)
- BMPR1A (bone morphogenetic protein receptor type 1A)
- DYRK1A (dual specificity tyrosine phosphorylation regulated kinase 1A)
- HLA-DRB1 (major histocompatibility complex, class II, DR beta 1)
- HLA-DRB5 (major histocompatibility complex, class II, DR beta 5)
- JAK2 (Janus kinase 2)
- LRRC15 (leucine rich repeat containing 15)
- PIP4P2 (phosphatidylinositol-4,5-bisphosphate 4-phosphatase 2)
- PPARA (peroxisome proliferator activated receptor alpha)
- RAPGEF1 (Rap guanine nucleotide exchange factor 1)
- RNF152 (ring finger protein 152)
- SCOC (short coiled-coil protein)
- SH3KBP1 (SH3 domain containing kinase binding protein 1)
- SH3PXD2A (SH3 and PX domains 2A)
- TMEM156 (transmembrane protein 156)
- TMLHE (trimethyllysine hydroxylase, epsilon)
- TMOD2 (tropomodulin 2)
- TRIM33 (tripartite motif containing 33)
- XIAP (X-linked inhibitor of apoptosis)

Weak evidence from HITS-CLIP, PMID 27418678 (6):
TESPA1, ANO8, SON, SRRM4, HSD17B12, LRATD1

Weak evidence from PAR-CLIP, HITS-CLIP, PMID 21572407 (1):
IRGQ

Weak evidence from PAR-CLIP, PMID 20371350 (26):
AGO2 ARID1A ARL6IP1 CREBZF EXOC8 FOXK1 H2AZ1 HS6ST1 KLHL15 LRP12 PAFAH1B2 PDXP POGK PPP3R1 PRC1 PSME3 PTP4A1 PVR RNF44 RPS17 RREB1 SRFBP1 STK35 ZBTB43 ZNF711
ZXDA

Weak evidence from PAR-CLIP, PMID 21572407 (66):
ABRACL, ACTR6, ARID5B, ATXN2L, BBX, BTBD9, CBFB, CCDC6, CCND2, CFAP97D1, CHAC1, DCTN6, DDHD2, DHODH, EDEM1, EGLN1, EIF5A2, EPC2, EXOSC6, FAM53C, FEM1A, FYTTD1, GNB1, H3-5, H3C6,
HNRNPU, KIAA1143, KPNA6, LNPEP, MAFK, MARVELD2, MAT2B, MB21D2, MED17, MRPL34, NKAPD1, NPR1, OCLN, PFDN2, PKN2, PLAAT3, PLEKHB2, PMAIP1, PRICKLE2, RBBP6, RNF115, RRN3, RSL24D1, SERTAD2, SIAH2,
SPRED3, SUB1, SYF2, TERF2, TGIF1, TRIM66, TSPAN12, UBE2E1, UBE3A, ZBTB44, ZNF136, ZNF254, ZNF267, ZNF585B, ZNF611, ZNF652

Weak evidence from PAR-CLIP, PMID 22012620 (50):
- ARL13B (ARF like GTPase 13B)
- AVPI1 (arginine vasopressin induced 1)
- C4orf36 (chromosome 4 open reading frame 36)
- CENPA (centromere protein A)
- CNNM3 (cyclin and CBS domain divalent metal cation transport mediator 3)
- CSE1L (chromosome segregation 1 like)
- DCDC2 (doublecortin domain containing 2)
- DDIT3 (DNA damage inducible transcript 3)
- ESRP2 (epithelial splicing regulatory protein 2)
- FUT1 (fucosyltransferase 1 (H blood group))
- G6PC1 (glucose-6-phosphatase catalytic subunit 1)
- GALNT3 (polypeptide N-acetylgalactosaminyltransferase 3)
- GARIN1A (golgi associated RAB2 interactor 1A)
- GDE1 (glycerophosphodiester phosphodiesterase 1)
- GLP2R (glucagon like peptide 2 receptor)
- GPR137C (G protein-coupled receptor 137C)
- GSDMB (gasdermin B)
- GTF2A1 (general transcription factor IIA subunit 1)
- HDIP1 (HDAC and MIER1 interacting protein 1)
- HECW1 (HECT, C2 and WW domain containing E3 ubiquitin protein ligase 1)
- HIF1A (hypoxia inducible factor 1 subunit alpha)
- HOOK3 (hook microtubule tethering protein 3)
- ISLR2 (immunoglobulin superfamily containing leucine rich repeat 2)
- KMT2B (lysine methyltransferase 2B)
- KRABD4 (KRAB domain containing 4)
- LMOD2 (leiomodin 2)
- MAP7 (microtubule associated protein 7)
- MEAF6 (MYST/Esa1 associated factor 6)
- NUP58 (nucleoporin 58)
- PAK2 (p21 (RAC1) activated kinase 2)
- PARP2 (poly(ADP-ribose) polymerase 2)
- PDE5A (phosphodiesterase 5A)
- PER1 (period circadian regulator 1)
- PIGA (phosphatidylinositol glycan anchor biosynthesis class A)
- POLR3K (RNA polymerase III subunit K)
- POU5F1B (POU class 5 homeobox 1B)
- PSAT1 (phosphoserine aminotransferase 1)
- PSMG1 (proteasome assembly chaperone 1)
- SKP1 (S-phase kinase associated protein 1)
- SLC25A36 (solute carrier family 25 member 36)
- STC2 (stanniocalcin 2)
- TFCP2L1 (transcription factor CP2 like 1)
- TIPARP (TCDD inducible poly(ADP-ribose) polymerase)
- TMED7 (transmembrane p24 trafficking protein 7)
- TXNDC16 (thioredoxin domain containing 16)
- UBE2W (ubiquitin conjugating enzyme E2 W)
- UST (uronyl 2-sulfotransferase)
- ZKSCAN8 (zinc finger with KRAB and SCAN domains 8)
- ZNF451 (zinc finger protein 451)
- ZNF764 (zinc finger protein 764)

Weak evidence from PAR-CLIP, PMID 22100165 (25):
- ANTXR2 (ANTXR cell adhesion molecule 2)
- ARID1B (AT-rich interaction domain 1B)
- CCNT2 (cyclin T2)
- CDC73 (cell division cycle 73)
- ENOX1 (ecto-NOX disulfide-thiol exchanger 1)
- FAM117B (family with sequence similarity 117 member B)
- GABRA3 (gamma-aminobutyric acid type A receptor subunit alpha3)
- HLF (HLF transcription factor, PAR bZIP family member)
- KLHL20 (kelch like family member 20)
- MCC (MCC regulator of Wnt signaling pathway)
- NCOA4 (nuclear receptor coactivator 4)
- NEK7 (NIMA related kinase 7)
- NETO1 (neuropilin and tolloid like 1)
- SLC5A7 (solute carrier family 5 member 7)
- SREBF2 (sterol regulatory element binding transcription factor 2)
- TNFAIP3 (TNF alpha induced protein 3)
- TRAF6 (TNF receptor associated factor 6)
- TRDMT1 (tRNA aspartic acid methyltransferase 1)
- UBL3 (ubiquitin like 3)
- VAMP3 (vesicle associated membrane protein 3)
- WDR35 (WD repeat domain 35)
- ZNF555 (zinc finger protein 555)
- ZNF559 (zinc finger protein 559)
- ZNF621 (zinc finger protein 621)
- ZWINT (ZW10 interacting kinetochore protein)

Weak evidence from PAR-CLIP, PMID 22291592 (2):
- PLEKHO1 (pleckstrin homology domain containing O1)
- PTMA (prothymosin alpha)

Weak evidence from PAR-CLIP, PMID 23446348 (34):
ACER3, ATP13A3, ATXN1, CD38, CLEC4E, DCK, DEPDC1, EMC7, FEM1B, FOCAD, FOXN2, GAS1, H3-3B, HNRNPA3, ID2, LRP2BP, LSM8, MTPAP, NABP1, NAP1L1, NHS, PARD6B, RCC1, RPL7, STOML1,
TBCEL, TMEM167A, TMF1, TPD52, YWHAZ, ZIC5, ZNF264, ZNF703, ZNF780A

Weak evidence from PAR-CLIP, PMID 23592263 (25):
ASH1L, AGPAT5, VEGFA, SINHCAF, CSNK1A1, HMGB2, ATP6V0B, CNBP, ZXDB, TSC22D2, ZNF148, ZNF573, AKAP11, PURB, ZNF460, DVL3, NLK, SLC30A1, WARS1, UBE2S, GBA2, TMEM50B, CEP120, SGK1, TMEM68

Weak evidence from PAR-CLIP, PMID 24398324 (8):
RBM12B, DENND4C, GNG12, PLCG1, MED13, ZMAT3, SNRPB2, SMARCAD1

Weak evidence from PAR-CLIP, PMID 26701625 (4):
DOT1L, RTN3, ARHGAP29, CHDH

Weak evidence from PAR-CLIP, PMID 27292025 (5):
- ABHD12 (abhydrolase domain containing 12, lysophospholipase)
- BCL2L11 (BCL2 like 11)
- CCDC141 (coiled-coil domain containing 141)
- SH3TC2 (SH3 domain and tetratricopeptide repeats 2)
- ZNF487 (zinc finger protein 487)
